ibuprofen acyl glucuronide
Homo sapiens, Comparative Toxicogenomics Database, MeSH C081281

Ibuprofen acyl glucuronide results in increased expression of mRNA:
- IL1A (PMID 26528891)

Effects on cell and tissue processes:
- ibuprofen acyl glucuronide results in increased protein modification process, in Microsomes, Liver (PMID 26528891)
